Text mining of the figure suggests these Homo sapiens genes: P4HB, PTPN5

Caption: Putative metabolic pathway for PHA synthesis from γ-butyrolactone in H. pseudoflava. The intracellular degradability of P(3HB-co-4HB) copolymers depends on the 3HB/4HB ratio of the copolyesters. TCA, tricarboxylic acid.
Paper: Production of Poly(3-Hydroxybutyric Acid-Co-4-Hydroxybutyric Acid) and Poly(4-Hydroxybutyric Acid) without Subsequent Degradation by Hydrogenophaga pseudoflava. Mun Hwan Choi, et al. Appl Environ Microbiol. 1999 Apr;65(4):1570-1577. PMC91222, F5
Pathway figure: Putative metabolic pathway for PHA synthesis from Gamma-butyrolactone in H
